ACOT2, acyl-CoA thioesterase 2 (Homo sapiens)

Lipid-related gene in the LIPID MAPS Proteome Database (LMP002768). Gene ID 10965. UniProt P49753.

Synonyms: CTE-IA; CTE1A; MTE1; PTE2; PTE2A; ZAP128
Map Location: 14q24.3
EC Number: 3.1.2.2
Summary: This gene encodes a member of the acyl-CoA thioesterase protein family, and is one of four acyl-CoA hydrolase genes located in a cluster on chromosome 14. Alternative splicing results in multiple transcript variants. [provided by RefSeq, Jan 2012]
Biophysicochemical Properties: Kinetic parameters: KM=40.3 uM for C10-acyl-CoA ; KM=8.9 uM for C12-acyl-CoA ; KM=1.6 uM for C14-acyl-CoA ; KM=2.0 uM for C16-acyl-CoA ; KM=2.8 uM for C18-acyl-CoA ; KM=4.8 uM for C20-acyl-CoA ; KM=4.5 uM for C16:1-acyl-CoA ; KM=6.1 uM for C18:1-acyl-CoA ; KM=4.3 uM for C18:1-trans-acyl-CoA ; Vmax=212 nmol/min/mg enzyme toward C10-acyl-CoA ; Vmax=681 nmol/min/mg enzyme toward C12-acyl-CoA ; Vmax=766 nmol/min/mg enzyme toward C14-acyl-CoA ; Vmax=656 nmol/min/mg enzyme toward C16-acyl-CoA ; Vmax=488 nmol/min/mg enzyme toward C18-acyl-CoA ; Vmax=408 nmol/min/mg enzyme toward C20-acyl-CoA ; Vmax=661 nmol/min/mg enzyme toward C16:1-acyl-CoA ; Vmax=304 nmol/min/mg enzyme toward C18:1-acyl-CoA ; Vmax=418 nmol/min/mg enzyme toward C18:1-trans-acyl-CoA ;
Catalytic Activity: Palmitoyl-CoA + H(2)O = CoA + palmitate.
Function: Acyl-CoA thioesterases are a group of enzymes that catalyze the hydrolysis of acyl-CoAs to the free fatty acid and coenzyme A (CoASH), providing the potential to regulate intracellular levels of acyl-CoAs, free fatty acids and CoASH. Displays high levels of activity on medium- and long chain acyl CoAs.
Similarity: Belongs to the C/M/P thioester hydrolase family.
Subcellular Location: Mitochondrion .
Tissue Specificity: Strongest expression in heart, liver, muscle and kidney. Weak in placenta and pancreas.
KEGG pathways: Biosynthesis of unsaturated fatty acids; Ovarian steroidogenesis
BioCyc pathways: oleate biosynthesis II (animals); stearate biosynthesis I (animals)
GO function: acyl-CoA hydrolase activity (IDA); carboxylic ester hydrolase activity (IEA); palmitoyl-CoA hydrolase activity (IEA); receptor binding (IPI)
GO process: acyl-CoA metabolic process (IDA); long-chain fatty acid metabolic process (IDA); very long-chain fatty acid metabolic process (IDA)
GO component: extracellular vesicular exosome (IDA); mitochondrion (IDA)
Domains: Acyl-CoA thioester hydrolase/bile acid-CoA amino acid N-acetyltransferase; Acyl-CoA thioesterase, long chain; Alpha/Beta hydrolase fold; BAAT/Acyl-CoA thioester hydrolase C-terminal